L-alanine(in) + Na(+)(in) = L-alanine(out) + Na(+)(out)
Rhea reaction RHEA:29283

Left side:
- L-alanine [L-alanine zwitterion] (inside): CHEBI:57972; formula C3H7NO2, charge 0; SMILES C[C@H]([NH3+])C(=O)[O-]
- Na(+) [sodium(1+)] (inside): CHEBI:29101; formula Na, charge 1; SMILES [Na+]
Right side:
- L-alanine [L-alanine zwitterion] (outside): CHEBI:57972; formula C3H7NO2, charge 0; SMILES C[C@H]([NH3+])C(=O)[O-]
- Na(+) [sodium(1+)] (outside): CHEBI:29101; formula Na, charge 1; SMILES [Na+]
Reaction SMILES (left to right): C[C@H]([NH3+])C(=O)[O-].[Na+]>>C[C@H]([NH3+])C(=O)[O-].[Na+]
Status: approved, transport across a membrane, chemically balanced.
Gene Ontology function: GO:0015655 alanine:sodium symporter activity
Cross-references: Reactome R-HSA-352059.3; Reactome R-HSA-352108.3; Reactome R-HSA-352119.3; Reactome R-HSA-352364.3; Reactome R-HSA-375473.3; MetaCyc TRANS-RXN-125

Enzymes curated in Swiss-Prot (30 proteins, 10 organisms):
- Homo sapiens (Human): SLC6A19, Sodium-dependent neutral amino acid transporter B(0)AT1 (Q695T7; experimental; PMID:15286787, PMID:15286788); SLC38A4, Sodium-coupled neutral amino acid transporter 4 (Q969I6; physiological direction right-to-left; experimental; PMID:11414754, PMID:33928121); SLC38A2, Sodium-coupled neutral amino acid symporter 2 (Q96QD8; physiological direction right-to-left; by similarity); SLC6A17, Sodium-dependent neutral amino acid transporter SLC6A17 (Q9H1V8; by similarity); SLC38A1, Sodium-coupled neutral amino acid symporter 1 (Q9H2H9; physiological direction right-to-left; by similarity); SLC6A15, Sodium-dependent neutral amino acid transporter B(0)AT2 (Q9H2J7; experimental; PMID:16226721)
- Methanococcus maripaludis (strain DSM 14266 / JCM 13030 / NBRC 101832 / S2 / LL): agcS, Sodium/alanine symporter AgcS (Q6LX42; physiological direction right-to-left; experimental; PMID:30659158, PMID:15659675)
- Mus musculus (Mouse): Slc6a15, Sodium-dependent neutral amino acid transporter B(0)AT2 (Q8BG16; experimental; PMID:16185194); Slc6a17, Sodium-dependent neutral amino acid transporter SLC6A17 (Q8BJI1; by similarity); Slc38a2, Sodium-coupled neutral amino acid symporter 2 (Q8CFE6; physiological direction right-to-left; by similarity); Slc38a1, Sodium-coupled neutral amino acid symporter 1 (Q8K2P7; physiological direction right-to-left; experimental; PMID:11325958); Slc38a4, Sodium-coupled neutral amino acid transporter 4 (Q8R1S9; physiological direction right-to-left; experimental; PMID:12537539, PMID:23301202, PMID:23451088); Slc6a19, Sodium-dependent neutral amino acid transporter B(0)AT1 (Q9D687; by similarity)
- Rattus norvegicus (Rat): Slc6a17, Sodium-dependent neutral amino acid transporter SLC6A17 (P31662; curator inference; PMID:18768736, PMID:19147495); Slc6a15, Sodium-dependent neutral amino acid transporter B(0)AT2 (Q08469; by similarity); Slc6a19, Sodium-dependent neutral amino acid transporter B(0)AT1 (Q2A865; by similarity); Slc38a4, Sodium-coupled neutral amino acid transporter 4 (Q9EQ25; physiological direction right-to-left; experimental; PMID:11118514); Slc38a2, Sodium-coupled neutral amino acid symporter 2 (Q9JHE5; physiological direction right-to-left; experimental; PMID:10747860, PMID:10811809, PMID:10859363, PMID:11756489, PMID:18319257, PMID:19589777, PMID:21158741, PMID:27355203); Slc38a1, Sodium-coupled neutral amino acid symporter 1 (Q9JM15; physiological direction right-to-left; experimental; PMID:11692272, PMID:11756489, PMID:12684517)
- Bos taurus (Bovine): SLC38A2, Sodium-coupled neutral amino acid symporter 2 (A2VE31; physiological direction right-to-left; by similarity); SLC6A17, Sodium-dependent neutral amino acid transporter SLC6A17 (Q28001; by similarity); SLC6A15, Sodium-dependent neutral amino acid transporter B(0)AT2 (Q9XS59; by similarity)
- Danio rerio (Zebrafish) (Brachydanio rerio): slc38a2, Sodium-coupled neutral amino acid symporter 2 (Q5SPB1; physiological direction right-to-left; by similarity)
- Gallus gallus (Chicken): SLC38A2, Sodium-coupled neutral amino acid symporter 2 (Q5F468; physiological direction right-to-left; by similarity)
- Pan paniscus (Pygmy chimpanzee) (Bonobo): SLC38A2, Sodium-coupled neutral amino acid symporter 2 (A1YG32; physiological direction right-to-left; by similarity)
- Pongo abelii (Sumatran orangutan) (Pongo pygmaeus abelii): SLC38A1, Sodium-coupled neutral amino acid symporter 1 (Q5R443; physiological direction right-to-left; by similarity); SLC6A19, Sodium-dependent neutral amino acid transporter B(0)AT1 (Q5R6J1; by similarity); SLC6A15, Sodium-dependent neutral amino acid transporter B(0)AT2 (Q5R9C2; by similarity); SLC38A4, Sodium-coupled neutral amino acid transporter 4 (Q5RE87; physiological direction right-to-left; by similarity)
- Xenopus tropicalis (Western clawed frog) (Silurana tropicalis): slc38a2, Sodium-coupled neutral amino acid symporter 2 (Q5XH90; physiological direction right-to-left; by similarity)

Literature: PMID:15659675, PMID:16226721, PMID:10811809, PMID:11118514, PMID:16185194, PMID:33928121, PMID:8340364, PMID:11414754, PMID:12684517, PMID:15286787
